Curated chemical-gene interactions, Comparative Toxicogenomics Database
Organism: Didelphidae

Interactions in context:
- the compound promotes the reaction [FGF23 protein results in decreased uptake of Phosphates] (PMID 12032146)

Compound: Heparin (MeSH D006493)
